astaxanthine
Danio rerio, Comparative Toxicogenomics Database, MeSH C005948

Interactions in context:
- astaxanthine inhibits the reaction [[oxadiazon co-treated with butachlor] results in decreased expression of BCL2A mRNA] (PMID 32504889)
- astaxanthine inhibits the reaction [iprodione results in increased expression of CASP3A mRNA] (PMID 32829219)
- [oxadiazon co-treated with butachlor co-treated with astaxanthine] results in increased expression of CASP3A mRNA (PMID 32504889)
- astaxanthine inhibits the reaction [iprodione results in increased expression of CASP9 mRNA] (PMID 32829219)
- astaxanthine inhibits the reaction [lenvatinib results in increased activity of CAT protein] (PMID 34534561)
- astaxanthine inhibits the reaction [[oxadiazon co-treated with butachlor] results in increased activity of CAT protein] (PMID 32504889)
- astaxanthine inhibits the reaction [isavuconazole results in increased expression of GATA4 mRNA] (PMID 39396720)
- astaxanthine inhibits the reaction [[oxadiazon co-treated with butachlor] results in increased expression of GATA4 mRNA] (PMID 32504889)
- astaxanthine inhibits the reaction [Propranolol results in increased expression of GLIPR1A mRNA] (PMID 36341947)
- astaxanthine inhibits the reaction [isavuconazole results in decreased expression of KIF2A mRNA] (PMID 39396720)
- astaxanthine inhibits the reaction [Propranolol results in increased expression of LRRK2 mRNA] (PMID 36341947)
- astaxanthine inhibits the reaction [[oxadiazon co-treated with butachlor] results in increased expression of MYH7 mRNA] (PMID 32504889)
- astaxanthine inhibits the reaction [iprodione results in increased expression of NKX2.5 mRNA] (PMID 32829219)
- astaxanthine inhibits the reaction [iprodione results in increased expression of NPPA mRNA] (PMID 32829219)
- astaxanthine inhibits the reaction [[oxadiazon co-treated with butachlor] results in decreased expression of TBX2B mRNA] (PMID 32504889)
- astaxanthine inhibits the reaction [[oxadiazon co-treated with butachlor] results in decreased expression of TBX5A mRNA] (PMID 32504889)
- astaxanthine inhibits the reaction [iprodione results in increased expression of TP53 mRNA] (PMID 32829219)
- [oxadiazon co-treated with butachlor co-treated with astaxanthine] results in increased expression of TP53 mRNA (PMID 32504889)

Effects on cell and tissue processes:
- astaxanthine inhibits the reaction [[apatinib affects embryo development] which affects liver development], in Embryo, Nonmammalian, Liver (PMID 37551640)
- astaxanthine inhibits the reaction [dichlorfop-methyl affects embryo development], in Embryo, Nonmammalian, Heart (PMID 31935613)
- astaxanthine inhibits the reaction [[lenvatinib affects embryo development] which affects liver development], in Embryo, Nonmammalian, Liver (PMID 34534561)
- astaxanthine inhibits the reaction [[isavuconazole affects regulation of heart rate] which results in decreased heart contraction], in Embryo, Nonmammalian, Heart (PMID 39396720)
- astaxanthine inhibits the reaction [iprodione affects heart development], in Embryo, Nonmammalian, Heart (PMID 32829219)
- astaxanthine inhibits the reaction [isavuconazole affects heart development], in Embryo, Nonmammalian, Heart (PMID 39396720)
- astaxanthine inhibits the reaction [[lenvatinib affects lipid catabolic process] which results in increased abundance of Malondialdehyde], in Liver (PMID 34534561)
- astaxanthine inhibits the reaction [[[oxadiazon co-treated with butachlor] affects lipid catabolic process] which results in increased abundance of Malondialdehyde], in Embryo, Nonmammalian (PMID 32504889)
- astaxanthine inhibits the reaction [ethyl 5-(4,6-dimethoxypyrimidin-2-ylcarbamoylsulfamoyl)-1-methylpyrazole-4-carboxylate affects neutrophil differentiation], in Embryo, Nonmammalian, Hematopoietic System (PMID 36195270)
- astaxanthine inhibits the reaction [Propranolol results in increased reactive oxygen species biosynthetic process], in Head (PMID 36341947)
- astaxanthine inhibits the reaction [[iprodione affects reactive oxygen species metabolic process] which results in increased abundance of Reactive Oxygen Species], in Embryo, Nonmammalian (PMID 32829219)
- astaxanthine inhibits the reaction [[isavuconazole results in increased reactive oxygen species metabolic process] which results in increased abundance of Reactive Oxygen Species], in Embryo, Nonmammalian (PMID 39396720)
- astaxanthine inhibits the reaction [[lenvatinib affects reactive oxygen species metabolic process] which results in increased abundance of Reactive Oxygen Species], in Liver (PMID 34534561)
- astaxanthine inhibits the reaction [lenvatinib results in increased superoxide dismutase activity], in Liver (PMID 34534561)
